Coenzyme A biosynthesis in Bifidobacterium adolescentis (strain ATCC 15703 / DSM 20083 / NCTC 11814 / E194a)

Class: Cofactor biosynthesis

Sub-pathway: CoA from (R)-pantothenate
Step 1 of 5: Type III pantothenate kinase, gene coaX (BAD_0477), UniProt A1A0M5, EC 2.7.1.33
  (R)-pantothenate + ATP = (R)-4'-phosphopantothenate + ADP + H(+) [RHEA:16373]
  Cofactors: NH4(+), K(+)
  Location: Cytoplasm
  Evidence for the pathway: by sequence model
